Aldehydes
Homo sapiens, Comparative Toxicogenomics Database, MeSH D000447

Aldehydes results in increased expression of mRNA:
- A1BG, ABAT, ABCG4, ABLIM3, ADAM11, ADAM19, ADGRA2, ADGRB1, ADRB2, AFAP1L2, AGAP2, AHNAK2, AIF1L, ALDH1A3, ALOX5, AMHR2, ANKRD2, ANKRD34B, ANKRD55, ANXA10, ANXA6, AOX1, AP1S1, ARC, ARHGAP22, ARHGEF4, ARSI, ASB2, ASMTL, ASPHD2, ASS1, ATCAY, ATP1B2, ATP4A, ATP8B3, BAIAP3, BARX1, BATF2, BATF3, BCL11A, BCL2A1, BCL2L10, BEX2, BEX4, BHLHE41, BIK, BIRC3, BMP7, BTBD17, C11orf96, C1QL4, C6orf58, CA4, CALHM3, CAMKV, CAMTA1, CAPG, CATSPERZ, CCDC160, CCDC3, CCK, CCL2, CCL20, CCL26, CCL3, CCL5, CCL7, CCM2L, CCN3, CCND2, CD40, CD70, CD79B, CD82, CD83, CD8A, CDCP1, CDH15, CDIP1, CDYL2, CEACAM4, CELF4, CEND1, CERS1, CFAP92, CFLAR-AS1, CGA, CGN, CHAC1, CHD5, CHRNA3, CHST1, CHST2, CHST6, CITED4, CKB, CKMT1A, CLDN3, CLDN4, CNIH2, CNN1, COL13A1, COL16A1, COL1A1, COTL1, COXFA4L3, CPA4, CRABP1, CREB3L3, CRLF1, CRYBG1, CRYBG2, CRYM, CSAG2, CSF1R, CSF2RA, CSF3, CSRP1, CSTA, CT45A1, CT45A5, CTSH, CXCL1, CXCL2, CXCL3, CXCL8, CXCR4, CYB561, CYB5R2, CYP26A1, CYP2J2, CYRIA, CYTH4, DACT3, DAW1, DCLK1, DENND2C, DHRS2, DHX58, DIRAS1, DLL1, DMKN, DNAAF3, DNAH12, DNM3, DPYSL5, DRC12, DTX1, DUSP26, DUSP6 (PMID 25014914)
- DYDC2, EBI3, EDN2, EEF1A2, EFEMP1, EFHD1, EFNB2, EGR2, ELMOD1, ELOVL3, ELOVL4, ENHO, EPHA10, EPHA2, EREG, ESAM, ETNK2, EXPH5, FA2H, FABP6, FAM133A, FAM184A, FAM25A, FAM27C, FAM43A, FAM43B, FAM90A1, FBLN2, FBLN5, FEZ1, FGD3, FGFBP1, FHL2, FLCN, FOXN4, FPR1, FRG2, FRG2B, FRMD5, FRMD8, FSCN1, FUOM, FXYD7, FYN, GABBR2, GAD1, GADD45A, GADD45G, GAGE7, GAL, GALNT16, GALNT18, GALNT6, GBX2, GCGR, GCOM1, GDF15, GDPD1, GFI1, GFRA1, GJA3, GJB2, GKN1, GKN2, GLYATL3, GMPR, GNAO1, GOLGA7B, GPR143, GPR160, GPR20, GRAMD1C, GRHL1, GRM4, GSTM3, GUCY1B1, HAPLN3, HBA2, HBEGF, HBQ1, HCN4, HES2, HK2, HLA-B, HLA-DOA, HLA-DOB, HLA-DPB1, HLA-F, HMSD, HMX1, HOXD1, HOXD10, HPCAL4, HPSE, HRK, ICA1, ICAM1, ICMT-DT, IFI30, IGF2, IGFL2, IGSF1, IL11, IL32, IL4I1, IL6, IL7R, INA, INSL3, IRX4, ISG15, ITGA4, ITGA7, ITGAX, ITM2A, JAKMIP1, JPH4, KCNG3, KCNH2, KCNMB4, KCNN1, KCNN4, KIAA1614, KIF5C, KIRREL2, KLC3, KLHDC8A, KLK1, KLK8, KLKP1, KLRG2, KREMEN2, KRT19, KRT19P2, KRT222, KRT23, KRT80, KRTDAP, L1CAM, LAMA1, LAMC2, LAMP3, LAT2, LAYN, LBH, LFNG, LHFPL6, LHX6, LIMS2, LINC00520 (PMID 25014914)
- LINC00839, LINC00937, LINC01134, LINC02874, LINGO1, LMF1, LMO2, LRRC3, LRRC32, LUM, LY6G6C, LY6K, LYPD1, LZTS1, MAFB, MAGEH1, MAL, MAPK11, MAPT, MARCHF4, MAST1, MCAM, MCTP1, MEG3, METRNL, MGARP, MICB, MIR9-1HG, MMP1, MMP10, MMP15, MOB3B, MORN5, MOXD1, MRO, MS4A15, MSX2P1, MT1B, MT1E, MT1X, NAP1L3, ASPNAT, NEFL, NEFM, NEURL3, NEUROD2, NFASC, NGEF, NGFR, NIBAN1, NID2, NIM1K, NIPAL4, NKD1, NKD2, NKX2-1, NMUR1, NOL4L, NOS2, NOVA2, NPAS1, NPHS1, NPL, NPPC, NPTX1, NRAD1, NRXN2, NSG1, NTN1, NXPH4, OAS1, OASL, OBSL1, OCA2, OGDHL, OLR1, OSBPL6, OTULINL, OXCT1, P2RY2, PADI2, PAGE1, PARP8, PAX1, PCDH1, PCDHA1, PCDHA3, PDE2A, PDE4DIP, PDLIM7, PDZD4, PGF, PID1, PKD1L1-AS1, PLAAT1, PLAC1, PLAG1, PLAT, PLAUR, PLEK2, PLEKHG4B, PMEPA1, PNLIPRP2, PODXL, PPM1J, PPP4R4, PRDM13, PRDM8, PRPH, PRRT4, PRRX2, PRSS56, PRSS57, PTGDS, PTGIR, PTX3, RAB3B, RAB7B, RAC3, RADX, RASGRF2, RASSF10, RBP1, RBP7, RCN3, RCOR2, REEP2, RET, RFPL4A, RGS16, RGS22, RGS9, RHCG, RIIAD1, RIMS3, RIMS4, RIN1, RNF182, RNF212, RPS6KA2, RRAGD, RTN2, RTN4RL1, S100A2, S100A9, SAA1, SAA2, SBK1, SCGB1D2, SCN4B (PMID 25014914)
- SELENOW, SEPTIN3, SEPTIN4, SERINC4, SERPINB8, SERPINE2, SFMBT2, SH2D3C, SH2D4B, SH2D5, SHISAL2B, SKAP1, SLAMF7, SLC16A6, SLC1A2, SLC2A6, SLC30A3, SLC38A4, SLC66A1LP, SLC6A10P, SLC6A15, SLC6A8, SLC7A10, SLC8A2, SLCO4A1, SLITRK4, SLN, SMIM10L2B, SNCA, SOCS1, SOD2, SORBS1, SOX8, SP5, SPANXB1, SPANXN5, SPINK2, SPRN, SRPX, SSTR2, STAC2, STXBP6, STYK1, SYN2, SYPL2, SYT7, SYT9, TAS2R60, TBX3, TBXA2R, TCAM1P, TCF7, TCHH, TENT5C, TEX19, THEMIS2, THY1, TIAM1, TIPARP, TLR2, TLX2, TMC6, TMEM108, TMEM151A, TMEM158, TMEM255A, TMEM270, TMEM38A, TMEM52, TMEM63C, TMEM74, TMPRSS7, TMTC1, TNFAIP3, TNFAIP6, TNFRSF9, TNFSF9, TNNI3, TNS4, TOX2, TPM1, TRABD2A, TRIM36, TRO, TSPAN18, TSPAN33, TTC9B, TUBAL3, UCA1, ULBP1, ULBP2, UNC5B, VAV1, VCX2, VDR, VGF, VSTM1, VWA5B1, VWA5B2, WNT11, WSCD1, XDH, ZBED2, ZCCHC18, ZDHHC22, ZNF365, ZNF542P, ZNF544, ZNF717, ZNF816, ZNF880 (PMID 25014914)

Aldehydes results in decreased expression of mRNA:
- ABL1, ADAMTS10, ADH6, AGER, AGTR1, AKR1C4, ALDH3B1, ANKS4B, ANXA11, ANXA13, AQP3, ARHGAP11A, ARRB1, ARRDC4, ARSD, BRPF3, C1QTNF6, C1S, C9orf152, CAGE1, CAMK2N1, CAMP, CCDC197, CCNDBP1, CDH16, CDK10, CDKN2C, CEACAM3, CFI, CIT, CNNM4, CP, CPN1, CYP2C19, CYTIP, DCDC1, DEPP1, DPYD, DRC8, DSCAML1, EPB41L4A-DT, ERICH4, ERMAP, ERP27, F13B, F2, F5, F7, FAM13A, FBXL19-AS1, FGA, FGB, FGG, FGL1, FMO5, FRAT1, GALNTL6, GATA3-AS1, GBA3, GCKR, GLYCTK, GSTA5, GTF2IRD2, H19, H1-9P, H2AC1, H2BC21, H4C7, HABP2, HAO1, HAUS3, HERC2, HMGB3, HMGB3P1, HMGB3P30, HNF1A-AS1, HOXB2, HPX, HTR2B, IGFBP3, ING3, JADE2, KATNBL1, KCTD15, KIAA0319, KIF18B, KLRC1, KLRC3, KRTAP4-1, LEFTY1, LHX8, LINC00472, LPIN1, MCM9, MIR924HG, MTMR11, MTRR, MYO1A, NDOR1, NEB, NECAB2, NHERF4, NR1H4, NRAD1, NUDT9P1, OR51E1, PAXIP1-DT, PDZK1, PER2, PER3, PIP, PLIN1, PLXNC1, POU2AF3, PPP1R3E, RAP1GAP, RBMX, RECQL, RNASE4, SCARNA23, SHISA3, SLC22A3, SLC23A1, SLC25A21, SLC2A3, SLC5A11, SLC5A9, SLCO1B1, SMC1A, SMLR1, SOX12, SPACA6, SPON2, SVEP1, TC2N, TCP10L, TF, TFEC, TFPI, TH, TMPRSS3, TNFRSF19, TP53, TP53INP2, TTC28-AS1, TXNIP, VWDE, YPEL1, ZNF214, ZNF76 (PMID 25014914)

Interactions in context:
- PTGR1 protein results in increased metabolism of Aldehydes (PMID 25619643)
